Activation of PPAR leads to Increase, Oxidative Stress
Key event relationship 3278, AOP-Wiki
Upstream event: Activation of PPAR
Downstream event: Increase, Oxidative Stress

Part of:
- Demethylation of PPAR promotor leading to vascular disrupting effects (AOP 510)